EC 5.5.1.4: inositol-3-phosphate synthase

Other names: 1L-myo-inositol-1-phosphate lyase (isomerizing); D-glucose 6-phosphate cycloaldolase; glucocycloaldolase; glucose 6-phosphate cyclase; inositol 1-phosphate synthetase; myo-inositol-1-phosphate synthase
Class: Isomerases (EC 5.-.-.-) > Intramolecular lyases (EC 5.5.-.-) > Intramolecular lyases (EC 5.5.1.-)
Reaction catalysed:
- D-glucose 6-phosphate = 1D-myo-inositol 3-phosphate
Rhea reactions: D-glucose 6-phosphate = 1D-myo-inositol 3-phosphate (RHEA:10716)
Comments:
- The NAD(+) dehydrogenates the -CHOH- group to -CO- at C-5 of the glucose 6-phosphate, making C-6 into an active methylene, able to condense with the -CHO at C-1; finally, the enzyme-bound NADH reconverts C-5 into the -CHOH- form.
Cofactors recorded on its proteins: NAD(+) (37)
Pathways recorded on its proteins:
- Polyol metabolism; myo-inositol biosynthesis; myo-inositol from D-glucose 6-phosphate (34)

Swiss-Prot proteins (37 in 33 organisms):
- Arabidopsis thaliana (Mouse-ear cress): IPS1 (P42801), IPS2 (Q38862), IPS3 (Q9LX12)
- Bacteroides thetaiotaomicron (strain ATCC 29148 / DSM 2079 / JCM 5827 / CCUG 10774 / NCTC 10582 / VPI-5482 / E50): BT_1526 (Q8A7J8)
- Bos taurus (Bovine): ISYNA1 (Q2NL29)
- Brassica napus (Rape): Q96348
- Candida albicans (strain SC5314 / ATCC MYA-2876) (Yeast): INO1 (P42800)
- Candida glabrata (strain ATCC 2001 / BCRC 20586 / JCM 3761 / NBRC 0622 / NRRL Y-65 / CBS 138) (Yeast) (Nakaseomyces glabratus): INO1 (Q6FQI1)
- Citrus paradisi (Grapefruit): P42802
- Corynebacterium glutamicum (strain ATCC 13032 / DSM 20300 / JCM 1318 / BCRC 11384 / CCUG 27702 / LMG 3730 / NBRC 12168 / NCIMB 10025 / NRRL B-2784 / 534): ino-1 (Q8NLE6)
- Cryptococcus neoformans (strain H99 / ATCC 208821 / CBS 10515 / FGSC 9487) (Cryptococcus neoformans var. grubii serotype A): INO1 (J9VYL3)
- Dictyostelium discoideum (Social amoeba): ino1 (Q54N49)
- Drosophila melanogaster (Fruit fly): Inos (O97477)
- Homo sapiens (Human): ISYNA1 (Q9NPH2)
- Hordeum vulgare (Barley): O65195
- Macaca fascicularis (Crab-eating macaque) (Cynomolgus monkey): ISYNA1 (Q4R6E3)
- Mesembryanthemum crystallinum (Common ice plant) (Cryophytum crystallinum): Q40271
- Mus musculus (Mouse): Isyna1 (Q9JHU9)
- Mycobacterium tuberculosis (strain ATCC 25618 / H37Rv): ino1 (P9WKI1)
- Mycobacterium tuberculosis (strain CDC 1551 / Oshkosh): ino1 (P9WKI0)
- Mycolicibacterium smegmatis (strain ATCC 700084 / mc(2)155) (Mycobacterium smegmatis): ino1 (A0R7G6)
- Nicotiana paniculata: INPS1 (Q9SSV4)
- Nicotiana tabacum (Common tobacco): Q9LW96
- Oryza sativa subsp. japonica (Rice): RINO1 (O64437), RINO2 (Q8S5N2)
- Phaseolus vulgaris (Kidney bean) (French bean): Q41107
- Plasmodium falciparum (isolate 3D7): INO1 (Q8I3Y8)
- Populus euphratica (Euphrates poplar): IPS1 (C0HM53)
- Rattus norvegicus (Rat): Isyna1 (Q6AYK3)
- Saccharomyces cerevisiae (strain ATCC 204508 / S288c) (Baker's yeast): INO1 (P11986)
- Sesamum indicum (Oriental sesame) (Sesamum orientale): Q9FYV1
- Spirodela polyrhiza (Giant duckweed) (Lemna polyrhiza): TUR1 (P42803)
- Triticum aestivum (Wheat): MIPS (Q9S7U0)
- Trypanosoma brucei brucei: INO1 (Q5QQ46)
- Xenopus laevis (African clawed frog): isyna1-a (Q7ZXY0), isyna1-b (Q6DDT1)
- Zea mays (Maize): Q9FPK7
